N-Glycan biosynthesis in an organism that the file does not name
Subsystem of OptFlux repository model iLB1027, a genome-scale metabolic model of an organism that the file does not name. It holds 27 reactions and 21 genes.
The model file names no subsystems; reactions are grouped by the subsystem or pathway that their identifiers have in BiGG, VMH, KEGG or MetaCyc, so a group may be only a fragment of its pathway.

1. Dehydrodolichyl diphosphate synthase (DHDDS_c)
   8 Isopentenyl diphosphate + trans,trans-Farnesyl diphosphate -> 8 Diphosphate + Dehydrodolichyl diphosphate  (cytoplasm)
   Genes: G_311736

2. Dehydrodolichyl diphosphate phosphatase (DEDOLP1_c)
   Dehydrodolichyl diphosphate + H2O -> H+ + Phosphate + Dehydrodolichyl phosphate  (cytoplasm)
   Genes: G_304892

3. Dehydrodolichyl phosphate phosphatase (DEDOLP2_c)
   Dehydrodolichyl phosphate + H2O -> Phosphate + Dehydrodolichol  (cytoplasm)
   Genes: G_304892

4. Dehydrodolichol reductase (DEDOLR_c)
   H+ + NADPH + Dehydrodolichol -> NADP+ + Dolichol  (cytoplasm)

5. Alpha-1,2-mannosyltransferase (m6mpdol) (G12MT3_c)
   PP-Dol(-a1)GlcNAc(4-b1)GlcNAc(4-b1)Man[(6-a1)Man(3-a1)Man](3-a1)Man(2-a1)Man(2-a1)Man + Dolichyl phosphate D-mannose -> H+ + Dolichyl phosphate + PP-Dol(-a1)GlcNAc(4-b1)GlcNAc(4-b1)Man[(6-a1)Man(3-a1)Man(2-a1)Man](3-a1)Man(2-a1)Man(2-a1)Man  (cytoplasm)
   Genes: G_307784

6. UDP-GlcNAc:dolichyl-phosphate N-acetylglucosaminephosphotransferase (GLCNACPT_c)
   Dolichyl phosphate + UDP-N-acetyl-alpha-D-glucosamine -> PP-Dol(-a1)GlcNAc + UMP  (cytoplasm)
   Genes: G_307512

7. UDP-GlcNAc:dolichyl-pyrophosphoryl-GlcNAc GlcNAc transferase (GLCNACT_c)
   UDP-N-acetyl-alpha-D-glucosamine + PP-Dol(-a1)GlcNAc -> H+ + UDP + PP-Dol(-a1)GlcNAc(4-b1)GlcNAc  (cytoplasm)
   Genes: G_300748 and G_306617

8. Chitobiosyldiphosphodolichol beta-mannosyltransferase (BDMT_c)
   PP-Dol(-a1)GlcNAc(4-b1)GlcNAc + GDP-mannose -> H+ + PP-Dol(-a1)GlcNAc(4-b1)GlcNAc(4-b1)Man + GDP  (cytoplasm)
   Genes: G_304414

9. Alpha-1,3-mannosyltransferase (m1mpdol) (G13MT_c)
   PP-Dol(-a1)GlcNAc(4-b1)GlcNAc(4-b1)Man + GDP-mannose -> H+ + GDP + PP-Dol(-a1)GlcNAc(4-b1)GlcNAc(4-b1)Man(3-a1)Man  (cytoplasm)
   Genes: G_302652

10. Alpha-1,6-mannosyltransferase (m2mpdol) (G16MT_c)
   PP-Dol(-a1)GlcNAc(4-b1)GlcNAc(4-b1)Man(3-a1)Man + GDP-mannose -> PP-Dol(-a1)GlcNAc(4-b1)GlcNAc(4-b1)Man[(6-a1)Man](3-a1)Man + H+ + GDP  (cytoplasm)
   Genes: G_302652

11. Alpha-1,2-mannosyltransferase (m3mpdol) (G12MT1_c)
   PP-Dol(-a1)GlcNAc(4-b1)GlcNAc(4-b1)Man[(6-a1)Man](3-a1)Man + GDP-mannose -> H+ + PP-Dol(-a1)GlcNAc(4-b1)GlcNAc(4-b1)Man[(6-a1)Man](3-a1)Man(2-a1)Man + GDP  (cytoplasm)
   Genes: G_310380

12. Alpha-1,2-mannosyltransferase (m4mpdol) (G12MT2_c)
   PP-Dol(-a1)GlcNAc(4-b1)GlcNAc(4-b1)Man[(6-a1)Man](3-a1)Man(2-a1)Man + GDP-mannose -> H+ + PP-Dol(-a1)GlcNAc(4-b1)GlcNAc(4-b1)Man[(6-a1)Man](3-a1)Man(2-a1)Man(2-a1)Man + GDP  (cytoplasm)
   Genes: G_310380

13. Dolichyl-phosphate-mannose-glycolipid alpha-mannosyltransferase (m5mpdol) (DOLPMT1_c)
   PP-Dol(-a1)GlcNAc(4-b1)GlcNAc(4-b1)Man[(6-a1)Man](3-a1)Man(2-a1)Man(2-a1)Man + Dolichyl phosphate D-mannose -> H+ + Dolichyl phosphate + PP-Dol(-a1)GlcNAc(4-b1)GlcNAc(4-b1)Man[(6-a1)Man(3-a1)Man](3-a1)Man(2-a1)Man(2-a1)Man  (cytoplasm)
   Genes: G_301592

14. Dolichyl-phosphate beta-D-mannosyltransferase (DOLPMT_c)
   Dolichyl phosphate + GDP-mannose -> GDP + Dolichyl phosphate D-mannose  (cytoplasm)
   Genes: G_311800

15. Alpha-1,2-mannosyltransferase (m8mpdol) (G12MT4_c)
   PP-Dol(-a1)GlcNAc(4-b1)GlcNAc(4-b1)Man[(6-a1)Man[(6-a1)Man](3-a1)Man(2-a1)Man](3-a1)Man(2-a1)Man(2-a1)Man + Dolichyl phosphate D-mannose -> H+ + PP-Dol(-a1)GlcNAc(4-b1)GlcNAc(4-b1)Man[(6-a1)Man[(6-a1)Man(2-a1)Man](3-a1)Man(2-a1)Man](3-a1)Man(2-a1)Man(2-a1)Man + Dolichyl phosphate  (cytoplasm)
   Genes: G_307784

16. Dolichyl-phosphate beta-glucosyltransferase (UDPDOLPT_c), EC 2.4.1.117
   Dolichyl phosphate + UDP-glucose -> UDP + Dolichyl beta-D-glucosyl phosphate  (cytoplasm)
   Genes: G_306037 or G_311728

17. Alpha-1,2-glucosyltransferase (g3m8masn) (DOLPGT3_c)
   PP-Dol(-a1)GlcNAc(4-b1)GlcNAc(4-b1)Man[(6-a1)Man[(6-a1)Man(2-a1)Man](3-a1)Man(2-a1)Man](3-a1)Man(2-a1)Man(2-a1)Man(3-a1)Glc(3-a1)Glc + Dolichyl beta-D-glucosyl phosphate -> H+ + Dolichyl phosphate + PP-Dol(-a1)GlcNAc(4-b1)GlcNAc(4-b1)Man[(6-a1)Man[(6-a1)Man(2-a1)Man](3-a1)Man(2-a1)Man](3-a1)Man(2-a1)Man(2-a1)Man(3-a1)Glc(3-a1)Glc(2-a1)Glc  (cytoplasm)

18. Dolichyl-diphosphooligosaccharide-protein glycotransferase (DOLASNT_c)
   Protein-linked asparagine residue (N-glycosylation site) + PP-Dol(-a1)GlcNAc(4-b1)GlcNAc(4-b1)Man[(6-a1)Man[(6-a1)Man(2-a1)Man](3-a1)Man(2-a1)Man](3-a1)Man(2-a1)Man(2-a1)Man(3-a1)Glc(3-a1)Glc(2-a1)Glc -> H+ + Dolichyl diphosphate + Asn(-b1)GlcNAc(4-b1)GlcNAc(4-b1)Man[(6-a1)Man[(6-a1)Man(2-a1)Man](3-a1)Man(2-a1)Man](3-a1)Man(2-a1)Man(2-a1)Man(3-a1)Glc(3-a1)Gl... <Preview truncated at 128 characters>  (cytoplasm)
   Genes: G_311467 or G_307545

19. Dolichyl-diphosphate phosphohydrolase (DOLDPP_c), EC 3.6.1.43
   Dolichyl diphosphate + H2O -> H+ + Dolichyl phosphate + Phosphate  (cytoplasm)
   Genes: G_304892

20. Mannosyl-oligosaccharide glucosidase (g3m8masn) (MG1_c)
   Asn(-b1)GlcNAc(4-b1)GlcNAc(4-b1)Man[(6-a1)Man[(6-a1)Man(2-a1)Man](3-a1)Man(2-a1)Man](3-a1)Man(2-a1)Man(2-a1)Man(3-a1)Glc(3-a1)Gl... <Preview truncated at 128 characters> + H2O -> D-Glucose + Asn(-b1)GlcNAc(4-b1)GlcNAc(4-b1)Man[(6-a1)Man[(6-a1)Man(2-a1)Man](3-a1)Man(2-a1)Man](3-a1)Man(2-a1)Man(2-a1)Man(3-a1)Glc(3-a1)Gl... <Preview truncated at 128 characters>  (cytoplasm)

21. Glucan 1,3-alpha-glucosidase (g2m8masn) (MG2_c)
   Asn(-b1)GlcNAc(4-b1)GlcNAc(4-b1)Man[(6-a1)Man[(6-a1)Man(2-a1)Man](3-a1)Man(2-a1)Man](3-a1)Man(2-a1)Man(2-a1)Man(3-a1)Glc(3-a1)Gl... <Preview truncated at 128 characters> + H2O -> Asn(-b1)GlcNAc(4-b1)GlcNAc(4-b1)Man[(6-a1)Man[(6-a1)Man(2-a1)Man](3-a1)Man(2-a1)Man](3-a1)Man(2-a1)Man(2-a1)Man(3-a1)Glc + D-Glucose  (cytoplasm)
   Genes: G_303704

22. Glucan 1,3-alpha-glucosidase (g1m8masn) (MG3_c)
   Asn(-b1)GlcNAc(4-b1)GlcNAc(4-b1)Man[(6-a1)Man[(6-a1)Man(2-a1)Man](3-a1)Man(2-a1)Man](3-a1)Man(2-a1)Man(2-a1)Man(3-a1)Glc + H2O -> D-Glucose + Asn(-b1)GlcNAc(4-b1)GlcNAc(4-b1)Man[(6-a1)Man[(6-a1)Man(2-a1)Man](3-a1)Man(2-a1)Man](3-a1)Man(2-a1)Man(2-a1)Man  (cytoplasm)
   Genes: G_303704

23. Mannosyl-oligosaccharide 1,2-alpha-mannosidase (m4masn) (MM1_c)
   Asn(-b1)GlcNAc(4-b1)GlcNAc(4-b1)Man[(6-a1)Man[(6-a1)Man(2-a1)Man](3-a1)Man(2-a1)Man](3-a1)Man(2-a1)Man(2-a1)Man + 4 H2O -> 4 D-Mannose + Asn(-b1)GlcNAc(4-b1)GlcNAc(4-b1)Man[(6-a1)Man[(6-a1)Man](3-a1)Man](3-a1)Man  (cytoplasm)
   Genes: G_308228

24. Mannosyl-oligosaccharide 1,3-1,6-alpha-mannosidase (m2masn) (MM2_c)
   Asn(-b1)GlcNAc(4-b1)GlcNAc(4-b1)Man[(6-a1)Man[(6-a1)Man](3-a1)Man](3-a1)Man + 2 H2O -> 2 D-Mannose + Asn(-b1)GlcNAc(4-b1)GlcNAc(4-b1)Man[(6-a1)Man](3-a1)Man  (cytoplasm)
   Genes: G_308691

25. Alpha-1,3-glucosyltransferase (g2m8mpdol) (DOLPGT2_c)
   PP-Dol(-a1)GlcNAc(4-b1)GlcNAc(4-b1)Man[(6-a1)Man[(6-a1)Man(2-a1)Man](3-a1)Man(2-a1)Man](3-a1)Man(2-a1)Man(2-a1)Man(3-a1)Glc + Dolichyl beta-D-glucosyl phosphate -> PP-Dol(-a1)GlcNAc(4-b1)GlcNAc(4-b1)Man[(6-a1)Man[(6-a1)Man(2-a1)Man](3-a1)Man(2-a1)Man](3-a1)Man(2-a1)Man(2-a1)Man(3-a1)Glc(3-a1)Glc + H+ + Dolichyl phosphate  (cytoplasm)
   Genes: G_309825

26. Alpha-1,3-glucosyltransferase (g1m8mpdol) (DOLPGT1_c)
   PP-Dol(-a1)GlcNAc(4-b1)GlcNAc(4-b1)Man[(6-a1)Man[(6-a1)Man(2-a1)Man](3-a1)Man(2-a1)Man](3-a1)Man(2-a1)Man(2-a1)Man + Dolichyl beta-D-glucosyl phosphate -> H+ + PP-Dol(-a1)GlcNAc(4-b1)GlcNAc(4-b1)Man[(6-a1)Man[(6-a1)Man(2-a1)Man](3-a1)Man(2-a1)Man](3-a1)Man(2-a1)Man(2-a1)Man(3-a1)Glc + Dolichyl phosphate  (cytoplasm)
   Genes: G_305509

27. Dolichyl-phosphate-mannose-glycolipid alpha-mannosyltransferase (m7mpdol) (DOLPMT2_c)
   Dolichyl phosphate D-mannose + PP-Dol(-a1)GlcNAc(4-b1)GlcNAc(4-b1)Man[(6-a1)Man(3-a1)Man(2-a1)Man](3-a1)Man(2-a1)Man(2-a1)Man -> H+ + PP-Dol(-a1)GlcNAc(4-b1)GlcNAc(4-b1)Man[(6-a1)Man[(6-a1)Man](3-a1)Man(2-a1)Man](3-a1)Man(2-a1)Man(2-a1)Man + Dolichyl phosphate  (cytoplasm)
   Genes: G_311687

Genes: G_307784, G_307512, G_311467, G_307545, G_304892, G_301592, G_311800, G_304414, G_306037, G_311728, G_309825, G_303704, G_310380, G_311687, G_311736, G_300748, G_306617, G_308691, G_308228, G_302652, G_305509